Chitosan
KEGG compound C00734
Also called: beta-1,4-Poly-D-glucosamine

## Properties
* Formula: C12H24N2O9(C6H11NO4)n

## Reactions
* Chitin + n H2O <=> Chitosan + n Acetate (R02333, EC 3.5.1.41)
* Chitosan + H2O <=> D-Glucosaminide + Chitosan (R02833, EC 3.2.1.132)
* Chitosan(n+1) + H2O <=> Chitosan(n) + D-Glucosamine (R08715, EC 3.2.1.165)

## Pathways
* Amino sugar and nucleotide sugar metabolism (map00520)
* Metabolic pathways (map01100)

## Comment
* Same as: G10536

## Cross-references
* PubChem: 3997
* ChEBI: 16261
* J-GLOBAL: J203.725D
